Sucrose metabolism in Vibrio cholerae serotype O1 (strain ATCC 39541 / Classical Ogawa 395 / O395)

Class: Glycan biosynthesis

Member: Probable sucrose-6-phosphate hydrolase, gene cscA (VC0395_0599), UniProt A5EZZ8, EC 3.2.1.26
  Hydrolysis of terminal non-reducing beta-D-fructofuranoside residues in beta-D-fructofuranosides.
  Location: Cytoplasm
